Endophytes: the novel sources for plant terpenoid biosynthesis
Endophytes: the novel sources for plant terpenoid biosynthesis. Yachao Chen, et al. Appl Microbiol Biotechnol. 2021 May 28 ;105(11):4501-4513. PMC8161352, F5

The proposed biosynthetic pathway of ginsenosides. a Key enzymes and intermediates involved in ginsenoside biosynthesis. b Examples of biotransformation of ginsenosides by endophytes. SS, squalene synthase; SE, squalene epoxidas; DDS, dammarenediol-II synthase; PPDS, protopanaxadiol synthase; PPTS, protopanaxatriol synthase; CYP450, cytochrome P450 monooxygenase; UGT, uridine diphosphate glycosyltransferase. Green compounds represent major ginsenosides; blue compounds represent rare ginsenosides

Text mining of the figure suggests these Homo sapiens genes: KLHL27, F2, RB1
